RHEA:37803: a 1-acyl-sn-glycero-3-phosphocholine + hexadecanoyl-CoA = 1-acyl-2-hexadecanoyl-sn-glycero-3-phosphocholine + CoA

Left side:
- a 1-acyl-sn-glycero-3-phosphocholine [1-O-acyl-sn-glycero-3-phosphocholine]: CHEBI:58168; formula C9H19NO7PR, charge 0; SMILES [1*]C(=O)OC[C@@H](O)COP(=O)([O-])OCC[N+](C)(C)C
- hexadecanoyl-CoA [palmitoyl-CoA(4−)]: CHEBI:57379; formula C37H62N7O17P3S, charge -4; SMILES CCCCCCCCCCCCCCCC(=O)SCCNC(=O)CCNC(=O)[C@H](O)C(C)(C)COP(=O)([O-])OP(=O)([O-])OC[C@H]1O[C@@H](n2cnc3c(N)ncnc32)[C@H](O)[C@@H]1OP(=O)([O-])[O-]
Right side:
- 1-acyl-2-hexadecanoyl-sn-glycero-3-phosphocholine: CHEBI:75279; formula C25H49NO8PR, charge 0; SMILES *C(=O)OC[C@H](COP(=O)([O-])OCC[N+](C)(C)C)OC(=O)CCCCCCCCCCCCCCC
- CoA [coenzyme A(4−)]: CHEBI:57287; formula C21H32N7O16P3S, charge -4; SMILES CC(C)(COP(=O)([O-])OP(=O)([O-])OC[C@H]1O[C@@H](n2cnc3c(N)ncnc32)[C@H](O)[C@@H]1OP(=O)([O-])[O-])[C@@H](O)C(=O)NCCC(=O)NCCS
Reaction SMILES (left to right): [1*]C(=O)OC[C@@H](O)COP(=O)([O-])OCC[N+](C)(C)C.CCCCCCCCCCCCCCCC(=O)SCCNC(=O)CCNC(=O)[C@H](O)C(C)(C)COP(=O)([O-])OP(=O)([O-])OC[C@H]1O[C@@H](N2C=NC3=C2N=CN=C3N)[C@H](O)[C@@H]1OP(=O)([O-])[O-]>>*C(=O)OC[C@H](COP(=O)([O-])OCC[N+](C)(C)C)OC(=O)CCCCCCCCCCCCCCC.CC(C)(COP(=O)([O-])OP(=O)([O-])OC[C@H]1O[C@@H](N2C=NC3=C2N=CN=C3N)[C@H](O)[C@@H]1OP(=O)([O-])[O-])[C@@H](O)C(=O)NCCC(=O)NCCS
Status: approved, chemically balanced.
Gene Ontology function: GO:0047184 1-acylglycerophosphocholine O-acyltransferase activity
Specific form of: a 1-acyl-sn-glycero-3-phosphocholine + an acyl-CoA = a 1,2-diacyl-sn-glycero-3-phosphocholine + CoA (RHEA:12937)
General form of 6 reaction(s):
- 1-hexadecanoyl-sn-glycero-3-phosphocholine + hexadecanoyl-CoA = 1,2-dihexadecanoyl-sn-glycero-3-phosphocholine + CoA (RHEA:35983)
- 1-(9Z-octadecenoyl)-sn-glycero-3-phosphocholine + hexadecanoyl-CoA = 1-(9Z-octadecenoyl)-2-hexadecanoyl-sn-glycero-3-phosphocholine + CoA (RHEA:37383)
- 1-dodecanoyl-sn-glycero-3-phosphocholine + hexadecanoyl-CoA = 1-dodecanoyl-2-hexadecanoyl-sn-glycero-3-phosphocholine + CoA (RHEA:37511)
- 1-octadecanoyl-sn-glycero-3-phosphocholine + hexadecanoyl-CoA = 1-octadecanoyl-2-hexadecanoyl-sn-glycero-3-phosphocholine + CoA (RHEA:37527)
- 1-tetradecanoyl-sn-glycero-3-phosphocholine + hexadecanoyl-CoA = 1-tetradecanoyl-2-hexadecanoyl-sn-glycero-3-phosphocholine + CoA (RHEA:37655)
- 1-eicosanoyl-sn-glycero-3-phosphocholine + hexadecanoyl-CoA = 1-eicosanoyl-2-hexadecanoyl-sn-glycero-3-phosphocholine + CoA (RHEA:37843)

Enzymes curated in Swiss-Prot (6 proteins, 4 organisms):
- Mus musculus (Mouse): Lpcat1, Lysophosphatidylcholine acyltransferase 1 (Q3TFD2; physiological direction left-to-right; by similarity); Lpcat4, Lysophospholipid acyltransferase LPCAT4 (Q6NVG1; physiological direction left-to-right; experimental; PMID:18156367)
- Rattus norvegicus (Rat): Lpcat1, Lysophosphatidylcholine acyltransferase 1 (Q1HAQ0; physiological direction left-to-right; experimental; PMID:16864775)
- Danio rerio (Zebrafish) (Brachydanio rerio): lpcat1, Lysophosphatidylcholine acyltransferase 1 (Q1LWG4; physiological direction left-to-right; by similarity)
- Homo sapiens (Human): LPCAT4, Lysophospholipid acyltransferase LPCAT4 (Q643R3; physiological direction left-to-right; by similarity); LPCAT1, Lysophosphatidylcholine acyltransferase 1 (Q8NF37; physiological direction left-to-right; by similarity)

Literature: PMID:16864775
